S-methylisothiopseudouronium
Homo sapiens, Comparative Toxicogenomics Database, MeSH C027744

Interactions in context:
- S-methylisothiopseudouronium inhibits the reaction [2'-(4-chlorophenyl)-3-(4-chlorophenylidene)-5,10-dimethyl-12-methylene-decahydro-1,2-(1',3'-dioxocyclopenta(c))azuleno(4,5-b)furan-4,11-dione affects the localization of AIFM1 protein] (PMID 21741372)
